Biosynthetic pathway of tanshinones
Advances in the Structures, Pharmacological Activities, and Biosynthesis of Plant Diterpenoids. Leilei Li, et al. J Microbiol Biotechnol. 2024 Aug 28;34(8). PMC11380518, F4

Dash arrowhead indicates that the enzymes have not been identified

Candidate Homo sapiens genes, from OCR of the figure and alias matching: CPP
